TBE 31
organism not stated, Comparative Toxicogenomics Database, MeSH C531972

TBE 31 binds to protein:
- KEAP1 (PMID 21361338)
